Organism: Desulfovibrio piger ATCC 29098
Source: RegPrecise 3
Regulator type: Transcription factor
Regulation mode: repressor
Size: 25 genes in 11 operons
Method: comparative genomics reconstruction; positions are relative to the first gene's start codon

Regulated operons:
- DESPIG_01980-DESPIG_01979-DESPIG_01978. Sites: TTGACATTGAATTTCTT at -56 (score 5.3); TTGAATTTCTTTTTCAT at -50 (score 5.3). Genes: DESPIG_01980: hypothetical protein; DESPIG_01979: hypothetical protein; DESPIG_01978: hypothetical protein.
- fld. Sites: TTGAAATTGAATTTCTT at -58 (score 5.4); TTGAATTTCTTTTTCTA at -52 (score 4.7). Genes: fld (DESPIG_01466): Flavodoxin, iron-repressed.
- feoA-DESPIG_01417-DESPIG_01416-DESPIG_01415. Site: ATGAAAGTGATTTTCTT at -188 (score 5). Genes: feoA (DESPIG_01418): Ferrous iron transport protein A; DESPIG_01417: hypothetical iron-regulated P-type ATPase; DESPIG_01416: Probable cation-transporting P-type ATPase C (EC 3.6.3.-) (Metal-transporting ATPase Mta72); DESPIG_01415: hypothetical protein.
- DESPIG_00813. Sites: TTGACATTGAAATTCTT at -81 (score 5.1); TTGAAATTCTTTTTCAA at -75 (score 5.3). Genes: DESPIG_00813: hypothetical protein.
- DESPIG_00814. Site: TTGACATTCATTTTCAA at -112 (score 5.7). Genes: DESPIG_00814: ferrous iron transport protein B.
- DESPIG_00069-DESPIG_00068. Sites: ATGCAAATGACTTTCAT at 0 (score 4.6); ATGACTTTCATCCTCAT at 6 (score 4.6). Genes: DESPIG_00069: hypothetical protein; DESPIG_00068: hypothetical protein.
- DESPIG_00020-DESPIG_00019. Site: TTGACATCAATTTTCAA at -63 (score 4.7). Genes: DESPIG_00020: hypothetical protein; DESPIG_00019: hypothetical protein.
- DESPIG_02510. Sites: TTGAAAATGAAATTCTT at -6 (score 5.1); ATGAAATTCTTTTTCTA at 0 (score 4.8). Genes: DESPIG_02510: hypothetical protein.
- DESPIG_00269-DESPIG_00268-DESPIG_00267-DESPIG_00266-DESPIG_00265-DESPIG_00264-DESPIG_00263-DESPIG_00262. Sites: TTGACTTTGAAATTCTT at 22 (score 5); TTGAAATTCTTTTTCAA at 28 (score 5.3). Genes: DESPIG_00269: hypothetical protein; DESPIG_00268: hypothetical protein; DESPIG_00267: hypothetical protein; DESPIG_00266: hypothetical protein; DESPIG_00265: hypothetical protein; DESPIG_00264: hypothetical protein; DESPIG_00263: hypothetical protein; DESPIG_00262: hypothetical protein.
- copA. Sites: TTGACTTTGAGGATCTT at -225 (score 4.2); CACATATTGATTTTCAT at -183 (score 4.3); TTGATTTTCATTTTCAA at -177 (score 5.7). Genes: copA (DESPIG_02348): Lead, cadmium, zinc and mercury transporting ATPase (EC 3.6.3.3) (EC 3.6.3.5); Copper-translocating P-type ATPase (EC 3.6.3.4).
- DESPIG_01861. Sites: TTGAAAATGAAATTCAA at -38 (score 5.5); ATGAAATTCAATTTATT at -32 (score 4.7). Genes: DESPIG_01861: hypothetical protein.

Regulon: Fur regulon
Biological process: Iron homeostasis
Effector: Iron ion, (Fe2+)
Regulator family: FUR
Regulator locus tag: DESPIG_03126
Regulog: Fur - Desulfovibrionales
